MetaCyc pathway: (5Z)-dodecenoate biosynthesis II

7 reactions in ModelSEED biochemistry, ordered through shared intermediates.

1. rxn47543 | unnamed reaction | O2 + Decanoyl-ACP <=> H2O2 + Trans-D2-decenoyl-ACPs
2. rxn18982 | beta-hydroxydecanoyl thioester dehydrase | Trans-D2-decenoyl-ACPs <=> Cis-delta-3-decenoyl-ACPs | EC 5.3.3.14
3. rxn26005 | RXN0-2141.c | H+ + Malonyl-acyl-carrierprotein- + Cis-delta-3-decenoyl-ACPs <=> CO2 + ACP + a 3-oxo-cis-delta5-dodecenoyl-[acp]
4. rxn26006 | RXN0-2142.c | NADPH + a 3-oxo-cis-delta5-dodecenoyl-[acp] <=> NADP + a 3-hydroxy cis delta5-dodecenoyl-[acp] | EC 1.1.1.100
5. rxn26007 | RXN0-2144.c | a 3-hydroxy cis delta5-dodecenoyl-[acp] <=> H2O + H+ + Trans-D3-cis-D5-dodecenoyl-ACPs | EC 4.2.1.59
6. rxn26008 | RXN0-2145.c | NADPH + Trans-D3-cis-D5-dodecenoyl-ACPs <=> NADP + H+ + Cis-Delta5-dodecenoyl-ACPs | EC 1.3.1.10
7. rxn46627 | unnamed reaction | NAD + H+ + Cis-Delta5-dodecenoyl-ACPs <=> NADH + Trans-D3-cis-D5-dodecenoyl-ACPs

Classes: (5Z)-dodecenoate Biosynthesis; Unsaturated Fatty Acid Biosynthesis; Fatty Acid Biosynthesis; Fatty Acid and Lipid Biosynthesis